Reaction class: N1b-N1c:*-C2c:C1a+C1b-C1a+C1b
KEGG reaction class RC00549 (atom-type changes at the reaction centre, the different atoms and the matched atoms)

Substrate-product pairs:
* Sarcosine / Creatine

Reactions:
* Creatine + H2O <=> Sarcosine + Urea (R01566)

Pathways:
* Glycine, serine and threonine metabolism (rn00260)
* Arginine and proline metabolism (rn00330)
* Metabolic pathways (rn01100)

Orthologs:
* creatinase [EC:3.5.3.3] (K08688)
